MNXR183871: reaction in the MetaNetX namespace

Reaction: D-alanine (MNXM1105731) + a nascent peptidoglycan with (L-alanyl-gamma-D-glutamyl-meso-2,6-diaminopimeloyl-glycine) tetrapeptide (MNXM744144) = glycine (MNXM29) + CPD-17926 (MNXM744173)
Not balanced or not checked.
Compounds:
- D-alanine (MNXM1105731; chebi:57416), C3H7NO2, charge 0, SMILES C[C@@H]([NH3+])C(=O)[O-]
- a nascent peptidoglycan with (L-alanyl-gamma-D-glutamyl-meso-2,6-diaminopimeloyl-glycine) tetrapeptide (MNXM744144; seedM:cpd32924), C91H144N7O27P2*, charge -4, SMILES [*]O[C@H]1[C@H](O)[C@@H](NC(C)=O)[C@H](O[C@H]2[C@H](O[C@H](C)C(=O)N[C@@H](C)C(=O)N[C@H](CCC(=O)N[C@@H](CCC[C@@H]([NH3+])C(=O)[O-])C(=O)NCC(=O)[O-])C(=O)[O-])[C@@H](NC(C)=O)[C@@H](OP(=O)([O-])OP(=O)([O-])OC/C=C(/C)CC/C=C(/C)CC/C=C(/C)CC/C=C(/C)CC/C=C(/C)CC/C=C(/C)CC/C=C(/C)CC/C=C(/C)CC/C=C(\C)CC/C=C(\C)CCC=C(C)C)O[C@@H]2CO)O[C@@H]1CO
- glycine (MNXM29; chebi:57305), C2H5NO2, charge 0, SMILES [NH3+]CC(=O)[O-]
- CPD-17926 (MNXM744173; seedM:cpd36129), C92H146N7O27P2*, charge -4, SMILES [*]O[C@H]1[C@H](O)[C@@H](NC(C)=O)[C@H](O[C@H]2[C@H](O[C@H](C)C(=O)N[C@@H](C)C(=O)N[C@H](CCC(=O)N[C@@H](CCC[C@@H]([NH3+])C(=O)[O-])C(=O)N[C@H](C)C(=O)[O-])C(=O)[O-])[C@@H](NC(C)=O)[C@@H](OP(=O)([O-])OP(=O)([O-])OC/C=C(/C)CC/C=C(/C)CC/C=C(/C)CC/C=C(/C)CC/C=C(/C)CC/C=C(/C)CC/C=C(/C)CC/C=C(/C)CC/C=C(\C)CC/C=C(\C)CCC=C(C)C)O[C@@H]2CO)O[C@@H]1CO

The same reaction in each source database:
- ModelSEED rxn41125: Glycine + CPD-17926 = D-Alanine + a nascent peptidoglycan with (L-alanyl-gamma-D-glutamyl-meso-2,6-diaminopimeloyl-glycine) tetrapeptide
